Caption: Schematic depiction of proposed increased activation of ERK signaling pathway in SS RBCs. Epinephrine stimulates β2ARs on SS RBCs. β2ARs are prototypic G-coupled receptors whose signaling is largely mediated by activation of stimulatory GTP-binding proteins (Gs proteins), and inhibited by activation of Gαi protein. Activation of Gs proteins in turn activates AC, leading to generation of cAMP, and the subsequent activation of PKA. The activity of downstream signaling proteins, such as MEKs and ERKs is enhanced by PKA activation. The tyrosine kinase p72Syk acts synergistically with PKA to activate MEK/ERK cascade. Activation of ERK results in phosphorylation of the ERK consensus motif on the cytoskeletal proteins α- and β-adducins, dematin, and protein 4.1, albeit not at the ERK consensus motif. Phosphorylation of cytoskeletal proteins may result in cytoplasmic membrane protein conformational changes, which could render ICAM-4 accessible to phosphorylation.
Paper: Erythrocyte plasma membrane–bound ERK1/2 activation promotes ICAM-4–mediated sickle red cell adhesion to endothelium. Rahima Zennadi, et al. Blood. 2012 Feb 2;119(5):1217-1227. PMC3277354, F6
Pathway figure: Schematic depiction of proposed increased activation of ERK signaling pathway in SS RBCs
